Mycotoxin biosynthesis in Trichoderma reesei (strain QM6a) (Filamentous fungus) (Hypocrea jecorina)

Class: Mycotoxin biosynthesis

Member: Hybrid PKS-NRPS synthetase iliA, gene iliA, UniProt G0REX6, EC 2.3.1.-, 6.3.2.-
  L-tyrosine + holo-[ACP] + 7 malonyl-CoA + acetyl-CoA + 8 AH2 + 2 S-adenosyl-L-methionine + ATP + 4 H(+) => N-[(4E,6E,10S,12Z,14E)-6,10-dimethyl-3-oxohexadeca-4,6,12,14-tetraenoyl]-L-tyrosyl-[ACP] + 8 A + AMP + 2 S-adenosyl-L-homocysteine + 7 CO2 + diphosphate + 8 CoA + 6 H2O [RHEA:64544] PMID:34947016
  Function: Hybrid PKS-NRPS synthetase; part of the gene cluster that mediates the biosynthesis of ilicicolin H, a 4-hydroxy-2-pyridonealkaloid that has potent and broad antifungal activities by inhibiting the mitochondrial respiration chain (PubMed:34947016, PubMed:40069746). IliA assembles the backbone of ilicicolin H (PubMed:34947016, PubMed:40069746). The PKS portion and trans-acting enoyl reductase iliB work together to construct an octaketide, and two methyl groups are introduced by the MT domain during the chain assembly (PubMed:34947016). The nascent chain is then condensed with tyrosine, catalyzed by the C domain, and the resulting PKS-NRPS hybrid is offloaded by the RED domain to form an advanced tetramic acid intermediate (PubMed:34947016). The biosynthesis of ilicicolin H starts with formation of the tetramic acid by the hybrid PKS-NRPS synthetase iliA with the partnering trans-enoyl reductase iliB since iliA lacks a designated enoylreductase (ER) domain (PubMed:34947016). The cytochrome P450 monooxygenase iliC then catalyzes the ring expansion of the tetramate to the acyclic 2-pyridone. The pericyclase iliD further converts the acyclic 2-pyridone into 8-epi-ilicicolin H. Finally, the epimerase iliE converts 8-epi-ilicicolin H into ilicicolin H via epimerization. 8-epi-ilicicolin H might also spontaneously convert to ilicicolin H since ilicicolin H is produced in the absence of the epimerase iliE, albeit at a significantly lower level (PubMed:34947016, PubMed:40069746). Hypocrea jecorina strain QM6a produces also ilicicolin K that differs from ilicicolin H in its structure by a second hydroxylation of the tyrosine derived phenol and an additional ring formed by an intramolecular ether bridge of the hydroxyl group at the pyridone towards the tyrosine moiety of the molecule. The formation of this product is not merely a spontaneous side reaction but may be catalyzed by additional highly specific enzymes that still need to be identified (PubMed:40069746).
  Evidence for the pathway: experimental (PMID:34947016, PMID:40069746)
Member: Trans-enoyl reductase iliB, gene iliB, UniProt G0REX7, EC 1.-.-.-
  N-[(4E,6E,10S,12Z,14E)-6,10-dimethyl-3-oxohexadeca-4,6,12,14-tetraenoyl]-L-tyrosyl-[ACP] => (3E,5S)-3-[(2E,4E,8S,10E,12Z)-1-hydroxy-4,8-dimethyltetradeca-2,4,10,12-tetraen-1-ylidene]-5-[(4-hydroxyphenyl)methyl]pyrrolidine-2,4-dione + holo-[ACP] + H(+) [RHEA:64548] PMID:34947016
  Evidence for the pathway: experimental (PMID:34947016, PMID:40069746)
Member: Cytochrome P450 monooxygenase iliC, gene iliC, UniProt G0REX9, EC 1.-.-.-
  (3E,5S)-3-[(2E,4E,8S,10E,12Z)-1-hydroxy-4,8-dimethyltetradeca-2,4,10,12-tetraen-1-ylidene]-5-[(4-hydroxyphenyl)methyl]pyrrolidine-2,4-dione + reduced [NADPH--hemoprotein reductase] + O2 => 3-[(2E,4E,8S,10E,12Z)-4,8-dimethyltetradeca-2,4,10,12-tetraenoyl]-4-hydroxy-5-(4-hydroxyphenyl)-1,2-dihydropyridin-2-one + oxidized [NADPH--hemoprotein reductase] + 2 H2O [RHEA:64552] PMID:34947016
  Cofactors: heme
  Location: Membrane; Single-pass membrane protein
  Evidence for the pathway: experimental (PMID:34947016, PMID:40069746)
Member: S-adenosyl-L-methionine-dependent Diels-Alderase iliD, gene iliD, UniProt P9WEU0, EC 2.1.-.-
  3-[(2E,4E,8S,10E,12Z)-4,8-dimethyltetradeca-2,4,10,12-tetraenoyl]-4-hydroxy-5-(4-hydroxyphenyl)-1,2-dihydropyridin-2-one => ilicicolin H [RHEA:64568] PMID:34947016
  Cofactors: S-adenosyl-L-methionine
  Evidence for the pathway: experimental (PMID:34947016, PMID:40069746)
Member: NADH-dependent flavin oxidoreductase iliE, gene iliE, UniProt G0REX8, EC 1.-.-.-
  8-epi-ilicicolin H => ilicicolin H [RHEA:64564] PMID:40069746
  Evidence for the pathway: experimental (PMID:34947016, PMID:40069746)
